COLEC11: innate immunity interactions
Curated in InnateDB. Organism: Homo sapiens.

Complex of 103 interactors (physical association). anti bait coimmunoprecipitation, peripheral blood, PMID 22278372